Pathway figure: Network Pharmacology-Based Strategy for Predicting Active Ingredients and Potential Targets of Gegen Qinlian Decoction for Rotavirus Enteritis
Paper: Network Pharmacology-Based Strategy for Predicting Active Ingredients and Potential Targets of Gegen Qinlian Decoction for Rotavirus Enteritis. Peicheng Zhong, et al. Evid Based Complement Alternat Med. 2020;2020:2957567. PMC7414372, F4

Caption: Network of interaction targets-active ingredients-pathways from the perspective of key function and pathways: (a) hormone binding; (b) calcium signaling pathway; (c) neuroactive ligand-receptor interaction; (d) serotonergic synapse (Pueraria lobate, Scutellaria baicalensis, Coptis chinensis, and Glycyrrhiza uralensis are showed by , , , and ).
